Pathway figure: Dynamic modeling of ABA-dependent expression of the Arabidopsis RD29A gene
Paper: Dynamic modeling of ABA-dependent expression of the Arabidopsis RD29A gene. Ruth Ndathe, et al. Front Plant Sci. 2022;13:928718. PMC9458874, F1

Caption: Schematic drawing of the ABA signaling pathway for the RD29A expression. ABA signaling core components and their interactions are shown with and without ABA. In the presence of ABA, downstream regulators ABF and DREB2A bind ABRE and DRE, the cis-elements on the RD29A gene, leading to its transient expression. The drawing was modified from the figure in (). P with a circle represents the phosphorylation of a protein. A different number of arrowheads indicates a different level of gene expression. X indicates no gene expression.
